Organism: Escherichia coli (strain K12)

Member: Lactaldehyde dehydrogenase, gene aldA (b1415), UniProt P25553, EC 1.2.1.22, 1.2.1.21
  (S)-lactaldehyde + NAD(+) + H2O => (S)-lactate + NADH + 2 H(+) [RHEA:14277] PMID:27671251, PMID:3298215, PMID:3308886, PMID:6345530
  glycolaldehyde + NAD(+) + H2O => glycolate + NADH + 2 H(+) [RHEA:20001] PMID:16731973, PMID:31850327, PMID:3275622, PMID:3308886, PMID:6345530
  Regulation: Substrate inhibition is very strong with lactaldehyde, diminishing progressively with glycolaldehyde, glyceraldehyde or methylglyoxal (PubMed:3308886). Inhibited by p-hydroxy mercuribenzoate and by some cations, including Mn(2+), Ca(2+), Cu(2+) and Zn(2+) (PubMed:3308886). Inhibited by NADH (PubMed:3275622).
  Function: Catalyzes the irreversible oxidation of L-lactaldehyde to L-lactate (PubMed:27671251, PubMed:3298215, PubMed:3308886, PubMed:6345530). Also shows high activity with glycolaldehyde and L-glyceraldehyde (PubMed:16731973, PubMed:31850327, PubMed:3275622, PubMed:3308886, PubMed:6345530). Has weaker activity with various aldehydes such as methylglyoxal, propionaldehyde or benzaldehyde (PubMed:16731973, PubMed:3308886). Involved in the degradation of lactaldehyde produced during metabolism of L-fucose and L-rhamnose (PubMed:3275622, PubMed:3298215). It may be involved in several other metabolic pathways (PubMed:3308886).
  Evidence for the pathway: experimental (PMID:3275622, PMID:3298215)

Sub-pathway: glycerone phosphate from L-rhamnose
Step 1 of 3: L-rhamnose isomerase, gene rhaA (b3903), UniProt P32170, EC 5.3.1.14
  L-rhamnopyranose = L-rhamnulose [RHEA:23160] PMID:14243758, PMID:1650346, PMID:8564401
  L-lyxopyranose = L-xylulose [RHEA:28058] PMID:1650346
  Cofactors: Mn(2+)
  Location: Cytoplasm
  Function: Catalyzes the interconversion of L-rhamnose and L-rhamnulose (PubMed:14243758, PubMed:1650346, PubMed:2558952, PubMed:8564401). Can also catalyze the isomerization of L-lyxose to L-xylulose (PubMed:1650346).
  Evidence for the pathway: curator inference (PMID:2558952)
Step 2 of 3: L-Rhamnulokinase, gene rhaB (b3904), UniProt P32171, EC 2.7.1.5
  L-rhamnulose + ATP = L-rhamnulose 1-phosphate + ADP + H(+) [RHEA:20117] PMID:14264882, PMID:16674975
  Cofactors: Mg(2+)
  Evidence for the pathway: by sequence model
Step 3 of 3: Rhamnulose-1-phosphate aldolase, gene rhaD (b3902), UniProt P32169, EC 4.1.2.19
  L-rhamnulose 1-phosphate = (S)-lactaldehyde + dihydroxyacetone phosphate [RHEA:19689] PMID:12962479
  Cofactors: Zn(2+)
  Location: Cytoplasm
  Function: Catalyzes the reversible cleavage of L-rhamnulose-1-phosphate to dihydroxyacetone phosphate (DHAP) and L-lactaldehyde (PubMed:12962479). Also catalyzes the dephosphorylation of phospho-serine in vitro (PubMed:25848029).

Pathway: L-rhamnose degradation (carbohydrate degradation) in Escherichia coli (strain K12).
